Influence of SDM on the proton transfer mechanism during H2-uptake in CpI
Crystallographic and spectroscopic assignment of the proton transfer pathway in [FeFe]-hydrogenases. Jifu Duan, et al. Nat Commun. 2018;9:4726. PMC6226526, F6

Influence of SDM on the proton transfer mechanism during H2-uptake in CpI. Effects of SDM on the proposed proton transfer mechanism for selected CpI variants: C299A (a), E279A (b), E282A (c), and E282Q (d). H2-binding induces a shift in the H-bond pattern (from mode 1 to mode 2) and initiates the catalytic mechanism during which the H-bond pattern repeatedly shifts between modes 1 (blue) and 2 (green) while promoting a stepwise proton release via the PT pathway (for details see Supplementary Fig. ). The pKa values of adt-ligand at different redox states are derived from previous studies,. The mutated residues and hydrogen atoms from substrate were highlighted as red. The green double arrow indicates a putative salt bridge contact. In c (E282A), the pink shading area indicates a slowed-down but still functioning proton transfer. Protons presented in blue close to the [4Fe]H sub-cluster originate from the recently described regulatory PT pathway,,, which is independent of substrate/product transfer
